Automatic matches of the figure's words to Homo sapiens gene names (unchecked): CGAS, ULK1, TBK1, IRF3

Caption: Figure.
Paper: African Swine Fever Virus MGF-505-7R Negatively Regulates cGAS–STING-Mediated Signaling Pathway. Dan Li, et al. J Immunol. 2021 Apr 15;206(8):1844-1857. PMC8023146, GA1
Pathway figure: African Swine Fever Virus MGF-505-7R Negatively Regulates cGAS–STING-Mediated Signaling Pathway
